MNXR159642: Galactolipid acylhydrolase (MGDG)(16:1(9Z)/16:1(9Z))

Reaction: Galactosylglycerol (MNXM1102734) + 2 (9Z)-hexadecenoate (MNXM1107900) = 1,2-Diacyl-3-beta-D-galactosyl-sn-glycerol (n-C16 1) (MNXM146469) + 2 H2O (WATER)
Not balanced or not checked.

The same reaction in each source database:
- BiGG MGDGH_HDE_HDE_h (Galactolipid acylhydrolase (MGDG)(16:1(9Z)/16:1(9Z))): Galactosylglycerol C9H18O8 + 2 H+ + 2 Hexadecenoate (n-C16:1) = 2 H2O H2O + 1,2-Diacyl-3-beta-D-galactosyl-sn-glycerol (n-C16 1)
